“Omics” insights into plastid behavior toward improved carotenoid accumulation
“Omics” insights into plastid behavior toward improved carotenoid accumulation. Yuanyuan Li, et al. Front Plant Sci. 2022;13:1001756. PMC9583013, F1

Schematic diagram of carotenoids metabolic pathway and omics in plant plastid. Plastids can be isolated for futher biochemical and molecular characterization via omics, including chromoplast with diverse structures. Plastids possess unique crosstalk mechanisms to synthesize and accumulate massive amounts of carotenoids. Mutants or varieties associated with genes for carotenoid biosynthesis are indicated next to the gene. G3P, glyceraldehyde 3-phosphate; IPP, isopentenyl diphosphate; DMAP, dimethylallyl diphosphate; GGPP, geranylgeranyl diphosphate. The yellow ellipses represent carotenoid pathway genes localized in plastids. GGPPS, geranylgeranyl pyrophosphate synthase; PSY, phytoene synthase; PDS, phytoene desaturase; Z-ISO, ζ-carotene isomerase; CrtISO, carotene isomerase; LCYB, lycopene β-cyclase; LCYE, lycopene ϵ-cyclase; VDE, violaxanthin de-epoxidase; ZEP, zeaxanthin epoxidase; NXS, neoxanthin synthase gene; ‘Baisha’, loquat (Eriobotrya japonica); ‘MBRA253’, cassava (Manihot esculenta); ‘Pinalate’, sweet orange (Citrus sinensis); ‘SunUp’, Papaya, (Carica papaya).
